bourgeonal
Homo sapiens, Comparative Toxicogenomics Database, MeSH C473193

Interactions in context:
- GNA15 protein results in increased susceptibility to bourgeonal (PMID 15598656)
- [GNA15 protein results in increased susceptibility to bourgeonal] which results in increased activity of OR1A1B protein (PMID 15598656)
- GNAL protein results in increased susceptibility to bourgeonal (PMID 15598656)
- [GNAL protein results in increased susceptibility to bourgeonal] which results in increased activity of OR1A1B protein (PMID 15598656)
- bourgeonal binds to and results in increased activity of OR1D2 protein (PMID 21454470)
- [bourgeonal binds to and results in increased activity of OR1D2 protein] which results in increased abundance of Calcium (PMID 21454470)
- undecanal inhibits the reaction [bourgeonal binds to and results in increased activity of OR1D2 protein] (PMID 21454470)
